Text mining of the figure suggests these Homo sapiens genes: HOTAIR, REST, MIR9-1, MALAT1, CCL21, BCAR4, GLI2

Paper: PMC5354927
Pathway figure: Dysregulation of long non-coding RNA in breast cancer: an overview of mechanism and clinical implication
